MNXR156703: ARSENOBETAINE exchange

Reaction: ARSENOBETAINE (MNXM1092580) [side 1] = ARSENOBETAINE (MNXM1092580) [side 2]
Mass and charge balanced. Transport between compartments.

The same reaction in each source database:
- BiGG EX_arsbet_e (ARSENOBETAINE exchange): ARSENOBETAINE [model boundary] = ARSENOBETAINE [extracellular]
